Members of one enzyme class:

- Carbon-phosphorus lyases

These make up enzyme class EC 4.7.-.-: Lyases > Carbon-phosphorus lyases.
